Compound: Carlinoside
KEGG compound C10026

Properties:
- Formula: C26H28O15
- Exact mass: 580.1428
- Mol weight: 580.49

Classification:
- Lipids > PK  Polyketides > PK12 Flavonoids > PK1211 Flavones and Flavonols
- Phytochemical compounds > Flavonoids > Flavonoids > Flavones
- Glycosides > C-glycosides

Cross-references:
- CAS: 59952-97-5
- PubChem: 12212
- ChEBI: 3421
- LIPIDMAPS: LMPK12110488
- KNApSAcK: C00006184
- J-GLOBAL: J1.319.352E
